KLHL8: innate immunity interactions
Curated in InnateDB. Organism: Homo sapiens.

KLHL8 interacts with CUL3 (physical association). affinity chromatography technology, PMID 21145461; anti tag coimmunoprecipitation, epithelial cell, embryonic kidney cell line, PMID 21145461